Organism: Homo sapiens
Location: Nucleus
General function: Involved in sequence-specific DNA binding transcription factor activity
Specific function: This protein binds the cAMP response element (CRE) (consensus:5'-GTGACGT[AC][AG]-3'), a sequence present in many viral and cellular promoters. Binds to the Tax-responsive element (TRE) of HTLV-I. Mediates PKA-induced stimulation of CRE-reporter genes
Domains: bZIP_1 (PF00170), pKID (PF02173)

## Associated metabolites
Cyclic AMP

## Gene Ontology
Component: nucleus; intracellular membrane-bounded organelle; membrane-bounded organelle; organelle
Function: protein dimerization activity; sequence-specific dna binding transcription factor activity; sequence-specific dna binding; dna binding; nucleic acid binding; protein binding; binding
Process: regulation of gene expression; regulation of transcription; regulation of transcription, dna-dependent; regulation of macromolecule metabolic process; regulation of metabolic process; regulation of biological process; biological regulation

## References
PMID 15489334, PMID 18669648, PMID 19690332, PMID 2196176, PMID 2516827, PMID 15884099, PMID 1655749, PMID 11063792, PMID 8621702

Protein: Cyclic AMP-dependent transcription factor ATF-1 (gene ATF1, UniProt P18846, HMDBP08111, locus 12q13); also called Activating transcription factor 1, Protein TREB36, cAMP-dependent transcription factor ATF-1